COL9A1 (collagen, type IX, alpha 1)
Signalling relations curated in SPIKE. Organism: Homo sapiens.

- Upstream: SOX9 regulates (effect not stated) COL9A1 by transcription regulation [Zhang 2003, PMID 12399468]